Reaction catalysed:
- (2E,6E,10E)-geranylgeranyl diphosphate + H2O = 8-hydroxycopalyl diphosphate
Rhea reactions: (2E,6E,10E)-geranylgeranyl diphosphate + H2O = 8-hydroxycopalyl diphosphate (RHEA:32703)
Cofactors recorded on its proteins: Mg(2+) (4)
Pathways recorded on its proteins:
- Secondary metabolite biosynthesis; terpenoid biosynthesis (4)
- Terpene metabolism; oleoresin biosynthesis (1)

Swiss-Prot proteins (5 in 4 organisms):
- Abies balsamea (Balsam fir) (Pinus balsamea): CAS (H8ZM73)
- Cistus creticus subsp. creticus (Rock rose): CLS (E2IHE0)
- Nicotiana tabacum (Common tobacco): CPS2 (G3CCC0)
- Salvia sclarea (Clary sage): LPS (G8GJ95), LPS (G8GJ96)

This is EC 4.2.1.133, copal-8-ol diphosphate hydratase.
Class: Lyases (EC 4.-.-.-) > Carbon-oxygen lyases (EC 4.2.-.-) > Hydro-lyases (EC 4.2.1.-)
Comments:
- The enzyme was characterized from the plant Cistus creticus subsp. creticus.
- Formerly EC 3.1.7.4 and EC 5.5.1.21.
